MNXR100619: All trans hexaprenyl diphosphate transport mitochondrial

Reaction: all-trans-hexaprenyl diphosphate (MNXM726465) [side 1] = all-trans-hexaprenyl diphosphate (MNXM726465) [side 2]
Mass and charge balanced. Transport between compartments.
Compounds:
- all-trans-hexaprenyl diphosphate (MNXM726465; chebi:58179), C30H49O7P2, charge -3, SMILES CC(C)=CCC/C(C)=C/CC/C(C)=C/CC/C(C)=C/CC/C(C)=C/CC/C(C)=C/COP(=O)([O-])OP(=O)([O-])[O-]

The same reaction in each source database:
- BiGG HEXDPtm (All trans hexaprenyl diphosphate transport mitochondrial): All trans Hexaprenyl diphosphate C30H49O7P2 [mitochondrion] = All trans Hexaprenyl diphosphate C30H49O7P2 [cytosol]
- ModelSEED rxn13313 (all-trans-hexaprenyl diphosphate transport, mitochondrial; HEXDPtm; all-trans-hexaprenyl diphosphate transport): all-trans-Hexaprenyl diphosphate [inside] = all-trans-Hexaprenyl diphosphate [outside]
